Candidate Homo sapiens genes, from OCR of the figure and alias matching: CXCR4, SRC, FADD

Caption: Lipid rafts as platforms for cell signaling. (a) Lipid rafts are formed by a phospholipid bilayer enriched in cholesterol, sphingolipids and resident signaling proteins (AKT) and receptors (GPCR, G protein-coupled receptor; RTK, receptor tyrosine kinase including growth factor receptor (GFR); CXCR4, C-X chemokine receptor 4). Once activated by their respective ligands, the receptors recruit different signaling effectors that promote cell survival, cell migration and cell invasion, all of which contribute toward tumor growth. (b) Aggregation of death receptors (DR4/DR5, Fas) in lipid rafts forms CASMERs. Recruitment of CASMERs in a restricted space enhances fas-associated protein with death domain (FADD)/Caspase-8 death signaling pathway when compared with apoptotic signal induced by the activation of non-clustered death receptors.
Paper: Lipid metabolic reprogramming in cancer cells. S Beloribi-Djefaflia, et al. Oncogenesis. 2016 Jan;5(1):e189. PMC4728678, F2
Pathway figure: Lipid rafts as platforms for cell signaling
